One subsystem of OptFlux repository model iBif452, a genome-scale metabolic model of an organism that the file does not name: 1 reaction and 1 gene.

1. glycerol transport via channel (periplasm)
   Glycerol_C3H8O3 [cytosol] <=> Glycerol_C3H8O3 [extraorganism]
   Genes: BIFADO_01726

Subsystem: Glycerol